SPTLC1, serine palmitoyltransferase, long chain base subunit 1 (Homo sapiens)

Lipid-related gene in the LIPID MAPS Proteome Database (LMP001176). Gene ID 10558. UniProt O15269.

Synonyms: HSAN1; HSN1; LBC1; LCB1; SPT1; SPTI
Alternate names: serine palmitoyltransferase 1; LCB 1; SPT 1; serine C-palmitoyltransferase; serine-palmitoyl-CoA transferase 1; long chain base biosynthesis protein 1
Map Location: 9q22.2
EC Number: 2.3.1.50
Summary: This gene encodes a member of the class-II pyridoxal-phosphate-dependent aminotransferase family. The encoded protein is the long chain base subunit 1 of serine palmitoyltransferase. Serine palmitoyltransferase converts L-serine and palmitoyl-CoA to 3-oxosphinganine with pyridoxal 5'-phosphate and is the key enzyme in sphingolipid biosynthesis. Mutations in this gene were identified in patients with hereditary sensory neuropathy type 1. Alternatively spliced variants encoding different isoforms have been identified. Pseudogenes of this gene have been defined on chromosomes 1, 6, 10, and 13. [provided by RefSeq, Jul 2013]
Biophysicochemical Properties: Kinetic parameters: KM=0.75 mM for serine ; Vmax=1350 pmol/min/mg enzyme ;
Catalytic Activity: Palmitoyl-CoA + L-serine = CoA + 3-dehydro-D- sphinganine + CO(2).
Cofactor: Name=pyridoxal 5'-phosphate; Xref=ChEBI
Disease: Neuropathy, hereditary sensory and autonomic, 1A (HSAN1A) [MIM
Function: Serine palmitoyltransferase (SPT). The heterodimer formed with SPTLC2 or SPTLC3 constitutes the catalytic core. The composition of the serine palmitoyltransferase (SPT) complex determines the substrate preference. The SPTLC1-SPTLC2-SPTSSA complex shows a strong preference for C16-CoA substrate, while the SPTLC1-SPTLC3-SPTSSA isozyme uses both C14-CoA and C16-CoA as substrates, with a slight preference for C14-CoA. The SPTLC1- SPTLC2-SPTSSB complex shows a strong preference for C18-CoA substrate, while the SPTLC1-SPTLC3-SPTSSB isozyme displays an ability to use a broader range of acyl-CoAs, without apparent preference.
Pathway: Lipid metabolism; sphingolipid metabolism.
Ptm: Phosphorylation at Tyr-164 inhibits activity and promotes cell survival.
Similarity: Belongs to the class-II pyridoxal-phosphate-dependent aminotransferase family.
Subcellular Location: Endoplasmic reticulum membrane {ECO
Subunit: Heterodimer with SPTLC2 or SPTLC3. Component of the serine palmitoyltransferase (SPT) complex, composed of SPTLC1, either SPTLC2 or SPTLC3, and either SPTSSA or SPTSSB. Interacts with SPTSSA and SPTSSB; the interaction is direct. Interacts with ORMDL3. {ECO
Tissue Specificity: Widely expressed. Not detected in small intestine.
BioCyc pathways: ceramide biosynthesis
Reactome pathways: Sphingolipid de novo biosynthesis
GO function: pyridoxal phosphate binding (IEA); serine C-palmitoyltransferase activity (IDA)
GO process: ceramide biosynthetic process (IEA); small molecule metabolic process (TAS); sphinganine biosynthetic process (IEA); sphingolipid biosynthetic process (TAS); sphingolipid metabolic process (TAS); sphingomyelin biosynthetic process (IEA); sphingosine biosynthetic process (IEA)
GO component: endoplasmic reticulum membrane (TAS); integral component of membrane (IEA); serine C-palmitoyltransferase complex (IDA); SPOTS complex (IDA)
Domains: Aminotransferase, class I/classII; Pyridoxal phosphate-dependent transferase; Pyridoxal phosphate-dependent transferase, major region, subdomain 1; Pyridoxal phosphate-dependent transferase, major region, subdomain 2